# T-box(Leu) regulon

Organism: Oenococcus oeni PSU-1
Source: RegPrecise 3
Regulator type: RNA regulatory element
Size: 1 genes in 1 operons
Method: comparative genomics reconstruction; positions are relative to the first gene's start codon

Regulated operons:
Operon leuS
  Element: ACACAATTAGTAGTA... at -158 (score 77.4)
  leuS (OEOE_0839): Leucyl-tRNA synthetase (EC 6.1.1.4)

Biological process: Amino acid metabolism
Effector: Leu-tRNA
Regulator family: RF00230
Regulog: T-box(Leu) - Lactobacillaceae
